Glyceraldehyde 3-Phosphate
Homo sapiens, Comparative Toxicogenomics Database, MeSH D005986

Interactions in context:
- APP protein mutant form results in decreased abundance of Glyceraldehyde 3-Phosphate (PMID 39172838)
- PF-06840003 inhibits the reaction [APP protein mutant form results in decreased abundance of Glyceraldehyde 3-Phosphate] (PMID 39172838)
- Adenosine Diphosphate inhibits the reaction [[GAPDH protein co-treated with NAD co-treated with Glyceraldehyde 3-Phosphate co-treated with Glutathione] results in increased reduction of sodium arsenite analog] (PMID 15788719)
- Adenosine Triphosphate inhibits the reaction [[GAPDH protein co-treated with NAD co-treated with Glyceraldehyde 3-Phosphate co-treated with Glutathione] results in increased reduction of sodium arsenite analog] (PMID 15788719)
- [GAPDH protein co-treated with NAD co-treated with Glyceraldehyde 3-Phosphate co-treated with Glutathione] results in increased reduction of sodium arsenite analog (PMID 15788719)
- NAD analog inhibits the reaction [[GAPDH protein co-treated with NAD co-treated with Glyceraldehyde 3-Phosphate co-treated with Glutathione] results in increased reduction of sodium arsenite analog] (PMID 15788719)
- NADP inhibits the reaction [[GAPDH protein co-treated with NAD co-treated with Glyceraldehyde 3-Phosphate co-treated with Glutathione] results in increased reduction of sodium arsenite analog] (PMID 15788719)
- MAPT protein mutant form results in decreased abundance of Glyceraldehyde 3-Phosphate (PMID 39172838)
- PF-06840003 inhibits the reaction [MAPT protein mutant form results in decreased abundance of Glyceraldehyde 3-Phosphate] (PMID 39172838)
